Caption: Antitumor effects of suppressing the IL-6/STAT3 signaling pathway through multiple approaches.
Paper: IL-6/STAT3 Is a Promising Therapeutic Target for Hepatocellular Carcinoma. Junnv Xu, et al. Front Oncol. 2021;11:760971. PMC8714735, F5
Pathway figure: IL-6/STAT3 Is a Promising Therapeutic Target for Hepatocellular Carcinoma
